Cellulose (part 4 of 17)
Mus musculus, Comparative Toxicogenomics Database, MeSH D002482

- [perfluorooctane sulfonic acid co-treated with Cellulose] results in increased expression of COL6A1 mRNA (PMID 36331819)
- [perfluorooctane sulfonic acid co-treated with Cellulose] results in increased expression of COL6A2 mRNA (PMID 36331819)
- [perfluorooctane sulfonic acid co-treated with Cellulose] results in decreased expression of COLEC10 mRNA (PMID 36331819)
- [perfluorooctane sulfonic acid co-treated with Cellulose] results in increased expression of COLEC12 mRNA (PMID 36331819)
- [perfluorooctane sulfonic acid co-treated with Cellulose] results in increased expression of COMMD10 mRNA (PMID 36331819)
- [perfluorooctane sulfonic acid co-treated with Cellulose] results in increased expression of COMTD1 mRNA (PMID 36331819)
- [perfluorooctane sulfonic acid co-treated with Cellulose] results in decreased expression of COPB1 mRNA (PMID 36331819)
- [perfluorooctane sulfonic acid co-treated with Cellulose] results in decreased expression of COPB2 mRNA (PMID 36331819)
- [perfluorooctane sulfonic acid co-treated with Cellulose] results in increased expression of COPE mRNA (PMID 36331819)
- [perfluorooctane sulfonic acid co-treated with Cellulose] results in increased expression of COPS5 mRNA (PMID 36331819)
- [perfluorooctane sulfonic acid co-treated with Cellulose] results in increased expression of COPS7A mRNA (PMID 36331819)
- [perfluorooctane sulfonic acid co-treated with Cellulose] results in decreased expression of COPS7B mRNA (PMID 36331819)
- [perfluorooctane sulfonic acid co-treated with Cellulose] results in increased expression of COPZ2 mRNA (PMID 36331819)
- [perfluorooctane sulfonic acid co-treated with Cellulose] results in decreased expression of COQ10A mRNA (PMID 36331819)
- [perfluorooctane sulfonic acid co-treated with Cellulose] results in increased expression of COQ4 mRNA (PMID 36331819)
- [perfluorooctane sulfonic acid co-treated with Cellulose] results in increased expression of COQ5 mRNA (PMID 36331819)
- [perfluorooctane sulfonic acid co-treated with Cellulose] results in increased expression of COQ6 mRNA (PMID 36331819)
- [perfluorooctane sulfonic acid co-treated with Cellulose] results in increased expression of COQ7 mRNA (PMID 36331819)
- [perfluorooctane sulfonic acid co-treated with Cellulose] results in increased expression of COQ8B mRNA (PMID 36331819)
- [perfluorooctane sulfonic acid co-treated with Cellulose] results in increased expression of CORO1A mRNA (PMID 36331819)
- [perfluorooctane sulfonic acid co-treated with Cellulose] results in increased expression of CORO1B mRNA (PMID 36331819)
- [perfluorooctane sulfonic acid co-treated with Cellulose] results in increased expression of CORO6 mRNA (PMID 36331819)
- [perfluorooctane sulfonic acid co-treated with Cellulose] results in increased expression of CORO7 mRNA (PMID 36331819)
- [perfluorooctane sulfonic acid co-treated with Cellulose] results in increased expression of COTL1 mRNA (PMID 36331819)
- [perfluorooctane sulfonic acid co-treated with Cellulose] results in increased expression of COX19 mRNA (PMID 36331819)
- [perfluorooctane sulfonic acid co-treated with Cellulose] results in increased expression of COX4I1 mRNA (PMID 36331819)
- [perfluorooctane sulfonic acid co-treated with Cellulose] results in increased expression of COX6B1 mRNA (PMID 36331819)
- [perfluorooctane sulfonic acid co-treated with Cellulose] results in increased expression of COX6B2 mRNA (PMID 36331819)
- [perfluorooctane sulfonic acid co-treated with Cellulose] results in decreased expression of COX7A1 mRNA (PMID 36331819)
- [perfluorooctane sulfonic acid co-treated with Cellulose] results in increased expression of CP mRNA (PMID 36331819)
- [perfluorooctane sulfonic acid co-treated with Cellulose] results in decreased expression of CPB2 mRNA (PMID 36331819)
- [perfluorooctane sulfonic acid co-treated with Cellulose] results in increased expression of CPEB1 mRNA (PMID 36331819)
- [perfluorooctane sulfonic acid co-treated with Cellulose] results in decreased expression of CPEB2 mRNA (PMID 36331819)
- [perfluorooctane sulfonic acid co-treated with Cellulose] results in increased expression of CPEB3 mRNA (PMID 36331819)
- [perfluorooctane sulfonic acid co-treated with Cellulose] results in decreased expression of CPEB4 mRNA (PMID 36331819)
- [perfluorooctane sulfonic acid co-treated with Cellulose] results in decreased expression of CPN1 mRNA (PMID 36331819)
- [perfluorooctane sulfonic acid co-treated with Cellulose] results in decreased expression of CPN2 mRNA (PMID 36331819)
- [perfluorooctane sulfonic acid co-treated with Cellulose] results in decreased expression of CPNE2 mRNA (PMID 36331819)
- [perfluorooctane sulfonic acid co-treated with Cellulose] results in decreased expression of CPNE5 mRNA (PMID 36331819)
- [perfluorooctane sulfonic acid co-treated with Cellulose] results in increased expression of CPNE8 mRNA (PMID 36331819)
- [perfluorooctane sulfonic acid co-treated with Cellulose] results in decreased expression of CPS1 mRNA (PMID 36331819)
- [perfluorooctane sulfonic acid co-treated with Cellulose] results in decreased expression of CPSF7 mRNA (PMID 36331819)
- [perfluorooctane sulfonic acid co-treated with Cellulose] results in decreased expression of CPT1A mRNA (PMID 36331819)
- [perfluorooctane sulfonic acid co-treated with Cellulose] results in increased expression of CPZ mRNA (PMID 36331819)
- [perfluorooctane sulfonic acid co-treated with Cellulose] results in decreased expression of CREB1 mRNA (PMID 36331819)
- [perfluorooctane sulfonic acid co-treated with Cellulose] results in decreased expression of CREB3 mRNA (PMID 36331819)
- [perfluorooctane sulfonic acid co-treated with Cellulose] results in decreased expression of CREBL2 mRNA (PMID 36331819)
- [perfluorooctane sulfonic acid co-treated with Cellulose] results in increased expression of CREG1 mRNA (PMID 36331819)
- [perfluorooctane sulfonic acid co-treated with Cellulose] results in decreased expression of CRELD2 mRNA (PMID 36331819)
- [perfluorooctane sulfonic acid co-treated with Cellulose] results in decreased expression of CREM mRNA (PMID 36331819)
- [perfluorooctane sulfonic acid co-treated with Cellulose] results in increased expression of CRIM1 mRNA (PMID 36331819)
- [perfluorooctane sulfonic acid co-treated with Cellulose] results in increased expression of CRIP1 mRNA (PMID 36331819)
- [perfluorooctane sulfonic acid co-treated with Cellulose] results in decreased expression of CRK mRNA (PMID 36331819)
- [perfluorooctane sulfonic acid co-treated with Cellulose] results in decreased expression of CRKL mRNA (PMID 36331819)
- [perfluorooctane sulfonic acid co-treated with Cellulose] results in increased expression of CRLS1 mRNA (PMID 36331819)
- [perfluorooctane sulfonic acid co-treated with Cellulose] results in decreased expression of CRNKL1 mRNA (PMID 36331819)
- [perfluorooctane sulfonic acid co-treated with Cellulose] results in decreased expression of CRP mRNA (PMID 36331819)
- [perfluorooctane sulfonic acid co-treated with Cellulose] results in increased expression of CRTAP mRNA (PMID 36331819)
- [perfluorooctane sulfonic acid co-treated with Cellulose] results in decreased expression of CRTC3 mRNA (PMID 36331819)
- [perfluorooctane sulfonic acid co-treated with Cellulose] results in decreased expression of CRY1 mRNA (PMID 36331819)
- [perfluorooctane sulfonic acid co-treated with Cellulose] results in increased expression of CRYL1 mRNA (PMID 36331819)
- [perfluorooctane sulfonic acid co-treated with Cellulose] results in increased expression of CRYM mRNA (PMID 36331819)
- [perfluorooctane sulfonic acid co-treated with Cellulose] results in increased expression of CRYZ mRNA (PMID 36331819)
- [perfluorooctane sulfonic acid co-treated with Cellulose] results in increased expression of CRYZL2 mRNA (PMID 36331819)
- [perfluorooctane sulfonic acid co-treated with Cellulose] results in increased expression of CS mRNA (PMID 36331819)
- [perfluorooctane sulfonic acid co-treated with Cellulose] results in increased expression of CSAD mRNA (PMID 36331819)
- [perfluorooctane sulfonic acid co-treated with Cellulose] results in increased expression of CSDE1 mRNA (PMID 36331819)
- [perfluorooctane sulfonic acid co-treated with Cellulose] results in increased expression of CSF1R mRNA (PMID 36331819)
- [perfluorooctane sulfonic acid co-treated with Cellulose] results in decreased expression of CSGALNACT2 mRNA (PMID 36331819)
- [perfluorooctane sulfonic acid co-treated with Cellulose] results in decreased expression of CSK mRNA (PMID 36331819)
- [perfluorooctane sulfonic acid co-treated with Cellulose] results in decreased expression of CSNK1A1 mRNA (PMID 36331819)
- [perfluorooctane sulfonic acid co-treated with Cellulose] results in decreased expression of CSPG5 mRNA (PMID 36331819)
- [perfluorooctane sulfonic acid co-treated with Cellulose] results in decreased expression of CSRNP1 mRNA (PMID 36331819)
- [perfluorooctane sulfonic acid co-treated with Cellulose] results in decreased expression of CSRP2 mRNA (PMID 36331819)
- [perfluorooctane sulfonic acid co-treated with Cellulose] results in increased expression of CSTB mRNA (PMID 36331819)
- [perfluorooctane sulfonic acid co-treated with Cellulose] results in decreased expression of CSTF2 mRNA (PMID 36331819)
- [perfluorooctane sulfonic acid co-treated with Cellulose] results in decreased expression of CSTF2T mRNA (PMID 36331819)
- [perfluorooctane sulfonic acid co-treated with Cellulose] results in decreased expression of CTCFLOS mRNA (PMID 36331819)
- [perfluorooctane sulfonic acid co-treated with Cellulose] results in decreased expression of CTDSP1 mRNA (PMID 36331819)
- [perfluorooctane sulfonic acid co-treated with Cellulose] results in decreased expression of CTIF mRNA (PMID 36331819)
- [perfluorooctane sulfonic acid co-treated with Cellulose] results in decreased expression of CTNNB1 mRNA (PMID 36331819)
- [perfluorooctane sulfonic acid co-treated with Cellulose] results in increased expression of CTPS1 mRNA (PMID 36331819)
- [perfluorooctane sulfonic acid co-treated with Cellulose] results in increased expression of CTPS2 mRNA (PMID 36331819)
- [perfluorooctane sulfonic acid co-treated with Cellulose] results in increased expression of CTSB mRNA (PMID 36331819)
- [perfluorooctane sulfonic acid co-treated with Cellulose] results in decreased expression of CTSC mRNA (PMID 36331819)
- [perfluorooctane sulfonic acid co-treated with Cellulose] results in increased expression of CTSD mRNA (PMID 36331819)
- [perfluorooctane sulfonic acid co-treated with Cellulose] results in increased expression of CTSE mRNA (PMID 36331819)
- [perfluorooctane sulfonic acid co-treated with Cellulose] results in decreased expression of CTSF mRNA (PMID 36331819)
- [perfluorooctane sulfonic acid co-treated with Cellulose] results in decreased expression of CTSH mRNA (PMID 36331819)
- [perfluorooctane sulfonic acid co-treated with Cellulose] results in increased expression of CTSJ mRNA (PMID 36331819)
- [perfluorooctane sulfonic acid co-treated with Cellulose] results in increased expression of CTSK mRNA (PMID 36331819)
- [perfluorooctane sulfonic acid co-treated with Cellulose] results in increased expression of CTSL mRNA (PMID 36331819)
- [perfluorooctane sulfonic acid co-treated with Cellulose] results in increased expression of CTSS mRNA (PMID 36331819)
- [perfluorooctane sulfonic acid co-treated with Cellulose] results in decreased expression of CUL2 mRNA (PMID 36331819)
- [perfluorooctane sulfonic acid co-treated with Cellulose] results in decreased expression of CUL4A mRNA (PMID 36331819)
- [perfluorooctane sulfonic acid co-treated with Cellulose] results in increased expression of CUL7 mRNA (PMID 36331819)
- [perfluorooctane sulfonic acid co-treated with Cellulose] results in decreased expression of CUTC mRNA (PMID 36331819)
- [perfluorooctane sulfonic acid co-treated with Cellulose] results in decreased expression of CUX1 mRNA (PMID 36331819)
- [perfluorooctane sulfonic acid co-treated with Cellulose] results in decreased expression of CXCL12 mRNA (PMID 36331819)
- [perfluorooctane sulfonic acid co-treated with Cellulose] results in increased expression of CXCL9 mRNA (PMID 36331819)
- [perfluorooctane sulfonic acid co-treated with Cellulose] results in decreased expression of CYB561 mRNA (PMID 36331819)
- [perfluorooctane sulfonic acid co-treated with Cellulose] results in decreased expression of CYB561A3 mRNA (PMID 36331819)
- [perfluorooctane sulfonic acid co-treated with Cellulose] results in decreased expression of CYB561D1 mRNA (PMID 36331819)
- [perfluorooctane sulfonic acid co-treated with Cellulose] results in increased expression of CYB5A mRNA (PMID 36331819)
- [perfluorooctane sulfonic acid co-treated with Cellulose] results in increased expression of CYB5R1 mRNA (PMID 36331819)
- [perfluorooctane sulfonic acid co-treated with Cellulose] results in increased expression of CYBA mRNA (PMID 36331819)
- [perfluorooctane sulfonic acid co-treated with Cellulose] results in increased expression of CYBB mRNA (PMID 36331819)
- [perfluorooctane sulfonic acid co-treated with Cellulose] results in decreased expression of CYLD mRNA (PMID 36331819)
- [perfluorooctane sulfonic acid co-treated with Cellulose] results in decreased expression of CYP17A1 mRNA (PMID 36331819)
- [perfluorooctane sulfonic acid co-treated with Cellulose] results in increased expression of CYP1A1 mRNA (PMID 36331819)
- [perfluorooctane sulfonic acid co-treated with Cellulose] results in increased expression of CYP1A2 mRNA (PMID 36331819)
- [perfluorooctane sulfonic acid co-treated with Cellulose] results in increased expression of CYP20A1 mRNA (PMID 36331819)
- [perfluorooctane sulfonic acid co-treated with Cellulose] results in increased expression of CYP26A1 mRNA (PMID 36331819)
- [perfluorooctane sulfonic acid co-treated with Cellulose] results in decreased expression of CYP27A1 mRNA (PMID 36331819)
- [perfluorooctane sulfonic acid co-treated with Cellulose] results in increased expression of CYP2A12 mRNA (PMID 36331819)
- [perfluorooctane sulfonic acid co-treated with Cellulose] results in increased expression of CYP2A21-PS mRNA (PMID 36331819)
- [perfluorooctane sulfonic acid co-treated with Cellulose] results in increased expression of CYP2A22 mRNA (PMID 36331819)
- [perfluorooctane sulfonic acid co-treated with Cellulose] results in increased expression of CYP2A4 mRNA (PMID 36331819)
- [perfluorooctane sulfonic acid co-treated with Cellulose] results in increased expression of CYP2A5 mRNA (PMID 36331819)
- [perfluorooctane sulfonic acid co-treated with Cellulose] results in increased expression of CYP2B10 mRNA (PMID 36331819)
- [perfluorooctane sulfonic acid co-treated with Cellulose] results in increased expression of CYP2B13 mRNA (PMID 36331819)
- [perfluorooctane sulfonic acid co-treated with Cellulose] results in increased expression of CYP2B9 mRNA (PMID 36331819)
- [perfluorooctane sulfonic acid co-treated with Cellulose] results in increased expression of CYP2C29 mRNA (PMID 36331819)
- [perfluorooctane sulfonic acid co-treated with Cellulose] results in increased expression of CYP2C37 mRNA (PMID 36331819)
- [perfluorooctane sulfonic acid co-treated with Cellulose] results in decreased expression of CYP2C40 mRNA (PMID 36331819)
- [perfluorooctane sulfonic acid co-treated with Cellulose] results in increased expression of CYP2C50 mRNA (PMID 36331819)
- [perfluorooctane sulfonic acid co-treated with Cellulose] results in increased expression of CYP2C52-PS mRNA (PMID 36331819)
- [perfluorooctane sulfonic acid co-treated with Cellulose] results in increased expression of CYP2C53-PS mRNA (PMID 36331819)
- [perfluorooctane sulfonic acid co-treated with Cellulose] results in increased expression of CYP2C54 mRNA (PMID 36331819)
- [perfluorooctane sulfonic acid co-treated with Cellulose] results in increased expression of CYP2C55 mRNA (PMID 36331819)
- [perfluorooctane sulfonic acid co-treated with Cellulose] results in increased expression of CYP2C65 mRNA (PMID 36331819)
- [perfluorooctane sulfonic acid co-treated with Cellulose] results in decreased expression of CYP2C67 mRNA (PMID 36331819)
- [perfluorooctane sulfonic acid co-treated with Cellulose] results in decreased expression of CYP2C68 mRNA (PMID 36331819)
- [perfluorooctane sulfonic acid co-treated with Cellulose] results in decreased expression of CYP2C69 mRNA (PMID 36331819)
- [perfluorooctane sulfonic acid co-treated with Cellulose] results in decreased expression of CYP2C70 mRNA (PMID 36331819)
- [perfluorooctane sulfonic acid co-treated with Cellulose] results in increased expression of CYP2D22 mRNA (PMID 36331819)
- [perfluorooctane sulfonic acid co-treated with Cellulose] results in increased expression of CYP2D26 mRNA (PMID 36331819)
- [perfluorooctane sulfonic acid co-treated with Cellulose] results in decreased expression of CYP2D37-PS mRNA (PMID 36331819)
- [perfluorooctane sulfonic acid co-treated with Cellulose] results in decreased expression of CYP2D40 mRNA (PMID 36331819)
- [perfluorooctane sulfonic acid co-treated with Cellulose] results in decreased expression of CYP2E1 mRNA (PMID 36331819)
- [perfluorooctane sulfonic acid co-treated with Cellulose] results in decreased expression of CYP39A1 mRNA (PMID 36331819)
- [perfluorooctane sulfonic acid co-treated with Cellulose] results in increased expression of CYP3A11 mRNA (PMID 36331819)
- [perfluorooctane sulfonic acid co-treated with Cellulose] results in increased expression of CYP3A13 mRNA (PMID 36331819)
- [perfluorooctane sulfonic acid co-treated with Cellulose] results in increased expression of CYP3A25 mRNA (PMID 36331819)
- [perfluorooctane sulfonic acid co-treated with Cellulose] results in increased expression of CYP3A57 mRNA (PMID 36331819)
- [perfluorooctane sulfonic acid co-treated with Cellulose] results in increased expression of CYP3A59 mRNA (PMID 36331819)
- [perfluorooctane sulfonic acid co-treated with Cellulose] results in increased expression of CYP4A10 mRNA (PMID 36331819)
- [perfluorooctane sulfonic acid co-treated with Cellulose] results in increased expression of CYP4A12A mRNA (PMID 36331819)
- [perfluorooctane sulfonic acid co-treated with Cellulose] results in increased expression of CYP4A12B mRNA (PMID 36331819)
- [perfluorooctane sulfonic acid co-treated with Cellulose] results in increased expression of CYP4A14 mRNA (PMID 36331819)
- [perfluorooctane sulfonic acid co-treated with Cellulose] results in increased expression of CYP4A31 mRNA (PMID 36331819)
- [perfluorooctane sulfonic acid co-treated with Cellulose] results in decreased expression of CYP4F14 mRNA (PMID 36331819)
- [perfluorooctane sulfonic acid co-treated with Cellulose] results in increased expression of CYP4F15 mRNA (PMID 36331819)
- [perfluorooctane sulfonic acid co-treated with Cellulose] results in increased expression of CYP4F16 mRNA (PMID 36331819)
- [perfluorooctane sulfonic acid co-treated with Cellulose] results in decreased expression of CYP4V3 mRNA (PMID 36331819)
- [perfluorooctane sulfonic acid co-treated with Cellulose] results in decreased expression of CYP7A1 mRNA (PMID 36331819)
- [perfluorooctane sulfonic acid co-treated with Cellulose] results in decreased expression of CYP7B1 mRNA (PMID 36331819)
- [perfluorooctane sulfonic acid co-treated with Cellulose] results in decreased expression of CYR61 mRNA (PMID 36331819)
- [perfluorooctane sulfonic acid co-treated with Cellulose] results in decreased expression of CYSLTR2 mRNA (PMID 36331819)
- [perfluorooctane sulfonic acid co-treated with Cellulose] results in increased expression of CYSTM1 mRNA (PMID 36331819)
- [perfluorooctane sulfonic acid co-treated with Cellulose] results in decreased expression of CYTH1 mRNA (PMID 36331819)
- [perfluorooctane sulfonic acid co-treated with Cellulose] results in decreased expression of DAAM1 mRNA (PMID 36331819)
- [perfluorooctane sulfonic acid co-treated with Cellulose] results in decreased expression of DAG1 mRNA (PMID 36331819)
- [perfluorooctane sulfonic acid co-treated with Cellulose] results in decreased expression of DAGLB mRNA (PMID 36331819)
- [perfluorooctane sulfonic acid co-treated with Cellulose] results in increased expression of DAP3 mRNA (PMID 36331819)
- [perfluorooctane sulfonic acid co-treated with Cellulose] results in decreased expression of DAPK1 mRNA (PMID 36331819)
- [perfluorooctane sulfonic acid co-treated with Cellulose] results in increased expression of DAZAP1 mRNA (PMID 36331819)
- [perfluorooctane sulfonic acid co-treated with Cellulose] results in increased expression of DBI mRNA (PMID 36331819)
- [perfluorooctane sulfonic acid co-treated with Cellulose] results in decreased expression of DCAF11 mRNA (PMID 36331819)
- [perfluorooctane sulfonic acid co-treated with Cellulose] results in increased expression of DCAF12 mRNA (PMID 36331819)
- [perfluorooctane sulfonic acid co-treated with Cellulose] results in increased expression of DCAF12L1 mRNA (PMID 36331819)
- [perfluorooctane sulfonic acid co-treated with Cellulose] results in increased expression of DCAF4 mRNA (PMID 36331819)
- [perfluorooctane sulfonic acid co-treated with Cellulose] results in decreased expression of DCAF5 mRNA (PMID 36331819)
- [perfluorooctane sulfonic acid co-treated with Cellulose] results in decreased expression of DCAF6 mRNA (PMID 36331819)
- [perfluorooctane sulfonic acid co-treated with Cellulose] results in increased expression of DCP1B mRNA (PMID 36331819)
- [perfluorooctane sulfonic acid co-treated with Cellulose] results in decreased expression of DCT mRNA (PMID 36331819)
- [perfluorooctane sulfonic acid co-treated with Cellulose] results in increased expression of DCTD mRNA (PMID 36331819)
- [perfluorooctane sulfonic acid co-treated with Cellulose] results in increased expression of DCTN2 mRNA (PMID 36331819)
- [perfluorooctane sulfonic acid co-treated with Cellulose] results in increased expression of DCTPP1 mRNA (PMID 36331819)
- [perfluorooctane sulfonic acid co-treated with Cellulose] results in increased expression of DDAH1 mRNA (PMID 36331819)
- [perfluorooctane sulfonic acid co-treated with Cellulose] results in decreased expression of DDI2 mRNA (PMID 36331819)
- [perfluorooctane sulfonic acid co-treated with Cellulose] results in increased expression of DDIT4 mRNA (PMID 36331819)
- [perfluorooctane sulfonic acid co-treated with Cellulose] results in decreased expression of DDX17 mRNA (PMID 36331819)
- [perfluorooctane sulfonic acid co-treated with Cellulose] results in decreased expression of DDX19A mRNA (PMID 36331819)
- [perfluorooctane sulfonic acid co-treated with Cellulose] results in decreased expression of DDX23 mRNA (PMID 36331819)
- [perfluorooctane sulfonic acid co-treated with Cellulose] results in increased expression of DDX24 mRNA (PMID 36331819)
- [perfluorooctane sulfonic acid co-treated with Cellulose] results in increased expression of DDX28 mRNA (PMID 36331819)
- [perfluorooctane sulfonic acid co-treated with Cellulose] results in increased expression of DDX39B mRNA (PMID 36331819)
- [perfluorooctane sulfonic acid co-treated with Cellulose] results in decreased expression of DDX3X mRNA (PMID 36331819)
- [perfluorooctane sulfonic acid co-treated with Cellulose] results in decreased expression of DDX3Y mRNA (PMID 36331819)
- [perfluorooctane sulfonic acid co-treated with Cellulose] results in decreased expression of DDX41 mRNA (PMID 36331819)
- [perfluorooctane sulfonic acid co-treated with Cellulose] results in decreased expression of DDX50 mRNA (PMID 36331819)
- [perfluorooctane sulfonic acid co-treated with Cellulose] results in decreased expression of DDX6 mRNA (PMID 36331819)
- [perfluorooctane sulfonic acid co-treated with Cellulose] results in increased expression of DECR1 mRNA (PMID 36331819)
- [perfluorooctane sulfonic acid co-treated with Cellulose] results in increased expression of DEFB1 mRNA (PMID 36331819)
- [perfluorooctane sulfonic acid co-treated with Cellulose] results in decreased expression of DEK mRNA (PMID 36331819)
- [perfluorooctane sulfonic acid co-treated with Cellulose] results in increased expression of DELE1 mRNA (PMID 36331819)
- [perfluorooctane sulfonic acid co-treated with Cellulose] results in decreased expression of DENND1B mRNA (PMID 36331819)
- [perfluorooctane sulfonic acid co-treated with Cellulose] results in increased expression of DENND2D mRNA (PMID 36331819)
- [perfluorooctane sulfonic acid co-treated with Cellulose] results in decreased expression of DENND4A mRNA (PMID 36331819)
- [perfluorooctane sulfonic acid co-treated with Cellulose] results in decreased expression of DENND5B mRNA (PMID 36331819)
- [perfluorooctane sulfonic acid co-treated with Cellulose] results in increased expression of DEPDC1A mRNA (PMID 36331819)
- [perfluorooctane sulfonic acid co-treated with Cellulose] results in decreased expression of DEPDC5 mRNA (PMID 36331819)
- [perfluorooctane sulfonic acid co-treated with Cellulose] results in decreased expression of DEPTOR mRNA (PMID 36331819)
- [perfluorooctane sulfonic acid co-treated with Cellulose] results in increased expression of DERA mRNA (PMID 36331819)
- [perfluorooctane sulfonic acid co-treated with Cellulose] results in decreased expression of DERL2 mRNA (PMID 36331819)
- [perfluorooctane sulfonic acid co-treated with Cellulose] results in decreased expression of DESI1 mRNA (PMID 36331819)
- [perfluorooctane sulfonic acid co-treated with Cellulose] results in increased expression of DET1 mRNA (PMID 36331819)
- [perfluorooctane sulfonic acid co-treated with Cellulose] results in decreased expression of DFFA mRNA (PMID 36331819)
- [perfluorooctane sulfonic acid co-treated with Cellulose] results in increased expression of DGAT1 mRNA (PMID 36331819)
- [perfluorooctane sulfonic acid co-treated with Cellulose] results in decreased expression of DGAT2 mRNA (PMID 36331819)
- [perfluorooctane sulfonic acid co-treated with Cellulose] results in decreased expression of DGCR8 mRNA (PMID 36331819)
- [perfluorooctane sulfonic acid co-treated with Cellulose] results in decreased expression of DGKA mRNA (PMID 36331819)
- [perfluorooctane sulfonic acid co-treated with Cellulose] results in decreased expression of DGKD mRNA (PMID 36331819)
- [perfluorooctane sulfonic acid co-treated with Cellulose] results in decreased expression of DGKQ mRNA (PMID 36331819)
- [perfluorooctane sulfonic acid co-treated with Cellulose] results in increased expression of DGLUCY mRNA (PMID 36331819)
- [perfluorooctane sulfonic acid co-treated with Cellulose] results in increased expression of DHCR24 mRNA (PMID 36331819)
- [perfluorooctane sulfonic acid co-treated with Cellulose] results in decreased expression of DHRS1 mRNA (PMID 36331819)
- [perfluorooctane sulfonic acid co-treated with Cellulose] results in increased expression of DHRS11 mRNA (PMID 36331819)
- [perfluorooctane sulfonic acid co-treated with Cellulose] results in increased expression of DHRS4 mRNA (PMID 36331819)
- [perfluorooctane sulfonic acid co-treated with Cellulose] results in increased expression of DHRS7 mRNA (PMID 36331819)
- [perfluorooctane sulfonic acid co-treated with Cellulose] results in increased expression of DHRS7B mRNA (PMID 36331819)
- [perfluorooctane sulfonic acid co-treated with Cellulose] results in increased expression of DHRS9 mRNA (PMID 36331819)
- [perfluorooctane sulfonic acid co-treated with Cellulose] results in decreased expression of DHX15 mRNA (PMID 36331819)
- [perfluorooctane sulfonic acid co-treated with Cellulose] results in decreased expression of DHX16 mRNA (PMID 36331819)
- [perfluorooctane sulfonic acid co-treated with Cellulose] results in decreased expression of DHX36 mRNA (PMID 36331819)
- [perfluorooctane sulfonic acid co-treated with Cellulose] results in decreased expression of DHX38 mRNA (PMID 36331819)
- [perfluorooctane sulfonic acid co-treated with Cellulose] results in decreased expression of DHX58 mRNA (PMID 36331819)
- [perfluorooctane sulfonic acid co-treated with Cellulose] results in decreased expression of DHX8 mRNA (PMID 36331819)
- [perfluorooctane sulfonic acid co-treated with Cellulose] results in decreased expression of DIO1 mRNA (PMID 36331819)
- [perfluorooctane sulfonic acid co-treated with Cellulose] results in decreased expression of DIRC2 mRNA (PMID 36331819)
- [perfluorooctane sulfonic acid co-treated with Cellulose] results in increased expression of DLAT mRNA (PMID 36331819)
- [perfluorooctane sulfonic acid co-treated with Cellulose] results in decreased expression of DLGAP1 mRNA (PMID 36331819)
- [perfluorooctane sulfonic acid co-treated with Cellulose] results in increased expression of DLL4 mRNA (PMID 36331819)
- [perfluorooctane sulfonic acid co-treated with Cellulose] results in decreased expression of DMGDH mRNA (PMID 36331819)
- [perfluorooctane sulfonic acid co-treated with Cellulose] results in increased expression of DMPK mRNA (PMID 36331819)
